MNXR199507: reaction in the MetaNetX namespace

Reaction: orsellinoyl-[pks] (MNXM1563194) + 1,4,5,10,13-pentahydroxy-Delta2,3-protoilludene (MNXM818561) = a holo acp domain within a [polyketide synthase] (MNXM3339) + Melledonol (MNXM818552)
Mass and charge balanced.
Compounds:
- orsellinoyl-[pks] (MNXM1563194; metacycM:orsellinoyl-PKS), C22H31N3O11PS*2, charge -1, SMILES [*]N[C@@H](COP(=O)([O-])OCC(C)(C)[C@@H](O)C(=O)NCCC(=O)NCCSC(=O)C1=C(O)C=C(O)C=C1C)C([*])=O
- 1,4,5,10,13-pentahydroxy-Delta2,3-protoilludene (MNXM818561; metacycM:CPD-20190), C15H24O5, charge 0, SMILES CC1(C)C[C@@]2(O)C=C(CO)[C@]3(O)[C@H](O)C[C@]3(C)[C@H]2[C@H]1O
- a holo acp domain within a [polyketide synthase] (MNXM3339; metacycM:Polyketide-ACP-Proteins), C14H25N3O8PS*2, charge -1, SMILES [*]N[C@@H](COP(=O)([O-])OCC(C)(C)[C@@H](O)C(=O)NCCC(=O)NCCS)C([*])=O
- Melledonol (MNXM818552; chebi:168279), C23H30O8, charge 0, SMILES CC1=C(C(=O)O[C@@H]2C[C@]3(C)[C@H]4[C@@H](O)C(C)(C)C[C@@]4(O)C=C(CO)[C@]23O)C(O)=CC(O)=C1
EC numbers: 2.3.1

The same reaction in each source database:
- MetaCyc RXN-22754: orsellinoyl-[pks] + 1,4,5,10,13-pentahydroxy-Delta2,3-protoilludene => melledonol + a holo acp domain within a [polyketide synthase]
